Pathway figure: Canonical activation pathway of nod-like receptor (NLR)P3 inflammasome
Paper: Does NLRP3 Inflammasome and Aryl Hydrocarbon Receptor Play an Interlinked Role in Bowel Inflammation and Colitis-Associated Colorectal Cancer?. Ivan Qi Han Ngui, et al. Molecules. 2020 May;25(10):2427. PMC7287590, Figure 1
Text mining of the figure suggests these Homo sapiens genes: TLR1, TLR3, TLR4, TLR5, TLR6, TLR8, TLR9, TLR2, TLR7, TLR10, P2RX7, NLRP3, PYCARD, NFKB1, NFKB2, REL, RELA, RELB, IL18
